Relations of Homo sapiens KLHDC2 in Comparative Toxicogenomics Database, through Pathway Commons
This database curates links between chemicals and genes. Its gene-to-gene pairs are inferred by rule, often only because both genes are linked to the same chemical, so the cited papers may not show a direct effect.

KLHDC2 is affected by (-)-epigallocatechin 3-gallate [PMID 22079256]; 17beta-estradiol [PMID 31614463]; CGP 52608 [PMID 28238834]; Cuprizon [PMID 34122009]; Resveratrol [PMID 23557933]; aflatoxin B1 [PMID 22100608, 27153756]; all-trans-retinoic acid [PMID 33167477]; aristolochic acid A [PMID 33212167]; benzatropine [PMID 34122009]; benzo[a]pyrene [PMID 27901495, 32234424]; benzo[a]pyrene diol epoxide I [PMID 19150397]; butanal [PMID 26079696]; cadmium atom [PMID 35301059]; cisplatin [PMID 27392435]; clozapine [PMID 34122009]; copper(II) sulfate [PMID 19549813]; cyclosporin A [PMID 25562108, 27989131]; dicrotophos [PMID 28302478]; formaldehyde [PMID 23649840]; haloperidol [PMID 34122009]; methyl methanesulfonate [PMID 23649840]; ochratoxin A [PMID 22124623]; paracetamol [PMID 29067470, 33387578]; potassium chromate [PMID 22079256]; quercetin [PMID 21632981].
KLHDC2 is affected by rotenone [PMID 33512557]; silicon dioxide [PMID 25895662]; tunicamycin [PMID 22378314]; urethane [PMID 28818685]; valproic acid [PMID 23179753, 25979313].
KLHDC2 is in a complex with RORA.